ERMES COMPLEX

Organism: Saccharomyces cerevisiae S288C

Subunits:
Maintenance of mitochondrial morphology protein 1 (MMM1, UniProt P41800). Component of the ERMES/MDM complex, which serves as a molecular tether to connect the endoplasmic reticulum and mitochondria. Components of this complex are involved in the control of mitochondrial shape and protein biogenesis and may function in phospholipid exchange. The MDM12-MMM1 subcomplex functions in the major beta-barrel assembly pathway that is responsible for biogenesis of all outer membrane beta-barrel proteins, and acts in a late step after the SAM complex. The MDM10-MDM12-MMM1 subcomplex further acts in the TOM40-specific pathway after the action of the MDM12-MMM1 complex. Essential for establishing and maintaining the structure of mitochondria and maintenance of mtDNA nucleoids.
Mitochondrial distribution and morphology protein 12 (MDM12, UniProt Q92328). Display None Function Names & Taxonomy Subcellular location Pathology & Biotech PTM / Processing Expression Interaction Structure Family & Domains Sequence Cross-references Publications Entry information Miscellaneous Similar proteins Top BLASTAlignFormatAdd to basketHistory Other tutorials and videos Help video Feedback Functioni Component of the ERMES/MDM complex, which serves as a molecular tether to connect the endoplasmic reticulum and mitochondria. Components of this complex are involved in the control of mitochondrial shape and protein biogenesis and may function in phospholipid exchange. MDM12 is required for the interaction of the ER-resident membrane protein MMM1 and the outer mitochondrial membrane-resident beta-barrel protein MDM10. The MDM12-MMM1 subcomplex functions in the major beta-barrel assembly pathway that is responsible for biogenesis of all mitochondrial outer membrane beta-barrel proteins, and acts in a late step after the SAM complex. The MDM10-MDM12-MMM1 subcomplex further acts in the TOM40-specific pathway after the action of the MDM12-MMM1 complex. Essential for establishing and maintaining the structure of mitochondria and maintenance of mtDNA nucleoids.
Mitochondrial distribution and morphology protein 10 (MDM10, UniProt P18409). Component of the ERMES/MDM complex, which serves as a molecular tether to connect the endoplasmic reticulum and mitochondria. Components of this complex are involved in the control of mitochondrial shape and protein biogenesis and may function in phospholipid exchange. MDM10 is involved in the late assembly steps of the general translocase of the mitochondrial outer membrane (TOM complex). Functions in the TOM40-specific route of the assembly of outer membrane beta-barrel proteins, including the association of TOM40 with the receptor TOM22 and small TOM proteins. Can associate with the SAM(core) complex as well as the MDM12-MMM1 complex, both involved in late steps of the major beta-barrel assembly pathway, that is responsible for biogenesis of all outer membrane beta-barrel proteins. May act as a switch that shuttles between both complexes and channels precursor proteins into the TOM40-specific pathway. Plays a role in mitochondrial morphology and in the inheritance of mitochondria.
Mitochondrial distribution and morphology protein 34 (MDM34, UniProt P53083). Component of the ERMES/MDM complex, which serves as a molecular tether to connect the endoplasmic reticulum and mitochondria. Components of this complex are involved in the control of mitochondrial shape and protein biogenesis and may function in phospholipid exchange. MDM34 is required for the interaction of the ER-resident membrane protein MMM1 and the outer mitochondrial membrane-resident beta-barrel protein MDM10.

Transport:
PA(16:0/16:0): Endoplasmic Reticulum => Mitochondrial Outer Membrane; PA(14:0/14:0): Endoplasmic Reticulum => Mitochondrial Outer Membrane; PA(10:0/10:0): Endoplasmic Reticulum => Mitochondrial Outer Membrane; PA(10:0/12:0): Endoplasmic Reticulum => Mitochondrial Outer Membrane; PA(10:0/14:0): Endoplasmic Reticulum => Mitochondrial Outer Membrane; PA(10:0/14:1(11Z)): Endoplasmic Reticulum => Mitochondrial Outer Membrane; PA(10:0/14:1(9Z)): Endoplasmic Reticulum => Mitochondrial Outer Membrane; PA(10:0/15:0): Endoplasmic Reticulum => Mitochondrial Outer Membrane; PA(10:0/15:1(11Z)): Endoplasmic Reticulum => Mitochondrial Outer Membrane; PA(10:0/15:1(9Z)): Endoplasmic Reticulum => Mitochondrial Outer Membrane; PA(10:0/16:0): Endoplasmic Reticulum => Mitochondrial Outer Membrane; PA(10:0/16:1(11Z)): Endoplasmic Reticulum => Mitochondrial Outer Membrane; PA(10:0/16:1(9Z)): Endoplasmic Reticulum => Mitochondrial Outer Membrane; PA(10:0/18:0): Endoplasmic Reticulum => Mitochondrial Outer Membrane; PA(10:0/18:1(11Z)): Endoplasmic Reticulum => Mitochondrial Outer Membrane; PA(10:0/18:1(9Z)): Endoplasmic Reticulum => Mitochondrial Outer Membrane; PA(10:0/20:0): Endoplasmic Reticulum => Mitochondrial Outer Membrane; PA(10:0/20:1(11Z)): Endoplasmic Reticulum => Mitochondrial Outer Membrane; PA(10:0/20:1(13Z)): Endoplasmic Reticulum => Mitochondrial Outer Membrane; PA(10:0/22:1(11Z)): Endoplasmic Reticulum => Mitochondrial Outer Membrane; PA(10:0/22:1(9Z)): Endoplasmic Reticulum => Mitochondrial Outer Membrane; PA(10:0/23:1(11Z)): Endoplasmic Reticulum => Mitochondrial Outer Membrane; PA(10:0/23:1(9Z)): Endoplasmic Reticulum => Mitochondrial Outer Membrane; PA(10:0/24:1(11Z)): Endoplasmic Reticulum => Mitochondrial Outer Membrane; PA(10:0/24:1(9Z)): Endoplasmic Reticulum => Mitochondrial Outer Membrane; PA(10:0/25:1(11Z)): Endoplasmic Reticulum => Mitochondrial Outer Membrane; PA(10:0/25:1(9Z)): Endoplasmic Reticulum => Mitochondrial Outer Membrane; PA(10:0/26:1(11Z)): Endoplasmic Reticulum => Mitochondrial Outer Membrane; PA(10:0/26:1(9Z)): Endoplasmic Reticulum => Mitochondrial Outer Membrane; PA(12:0/12:0): Endoplasmic Reticulum => Mitochondrial Outer Membrane; PA(12:0/14:0): Endoplasmic Reticulum => Mitochondrial Outer Membrane; PA(12:0/14:1(11Z)): Endoplasmic Reticulum => Mitochondrial Outer Membrane; PA(12:0/14:1(9Z)): Endoplasmic Reticulum => Mitochondrial Outer Membrane; PA(12:0/15:0): Endoplasmic Reticulum => Mitochondrial Outer Membrane; PA(12:0/15:1(11Z)): Endoplasmic Reticulum => Mitochondrial Outer Membrane; PA(12:0/15:1(9Z)): Endoplasmic Reticulum => Mitochondrial Outer Membrane; PA(12:0/16:0): Endoplasmic Reticulum => Mitochondrial Outer Membrane; PA(12:0/16:1(11Z)): Endoplasmic Reticulum => Mitochondrial Outer Membrane; PA(12:0/16:1(9Z)): Endoplasmic Reticulum => Mitochondrial Outer Membrane; PA(18:1(9Z)/18:1(9Z)): Endoplasmic Reticulum => Mitochondrial Outer Membrane; PA(12:0/18:0): Endoplasmic Reticulum => Mitochondrial Outer Membrane; PA(12:0/18:1(11Z)): Endoplasmic Reticulum => Mitochondrial Outer Membrane; PA(12:0/18:1(9Z)): Endoplasmic Reticulum => Mitochondrial Outer Membrane; PA(12:0/20:0): Endoplasmic Reticulum => Mitochondrial Outer Membrane; PA(12:0/20:1(11Z)): Endoplasmic Reticulum => Mitochondrial Outer Membrane; PA(12:0/20:1(13Z)): Endoplasmic Reticulum => Mitochondrial Outer Membrane; PA(12:0/22:1(11Z)): Endoplasmic Reticulum => Mitochondrial Outer Membrane; PA(12:0/22:1(9Z)): Endoplasmic Reticulum => Mitochondrial Outer Membrane; PA(12:0/23:1(11Z)): Endoplasmic Reticulum => Mitochondrial Outer Membrane; PA(12:0/23:1(9Z)): Endoplasmic Reticulum => Mitochondrial Outer Membrane; PA(12:0/24:1(11Z)): Endoplasmic Reticulum => Mitochondrial Outer Membrane; PA(12:0/24:1(9Z)): Endoplasmic Reticulum => Mitochondrial Outer Membrane; PA(14:0/14:1(11Z)): Endoplasmic Reticulum => Mitochondrial Outer Membrane; PA(14:0/14:1(9Z)): Endoplasmic Reticulum => Mitochondrial Outer Membrane; PA(14:0/15:0): Endoplasmic Reticulum => Mitochondrial Outer Membrane; PA(14:0/15:1(11Z)): Endoplasmic Reticulum => Mitochondrial Outer Membrane; PA(14:0/15:1(9Z)): Endoplasmic Reticulum => Mitochondrial Outer Membrane; PA(14:0/16:0): Endoplasmic Reticulum => Mitochondrial Outer Membrane; PA(14:0/16:1(11Z)): Endoplasmic Reticulum => Mitochondrial Outer Membrane; PA(14:0/16:1(9Z)): Endoplasmic Reticulum => Mitochondrial Outer Membrane; PA(14:0/18:0): Endoplasmic Reticulum => Mitochondrial Outer Membrane; PA(14:0/18:1(11Z)): Endoplasmic Reticulum => Mitochondrial Outer Membrane; PA(14:0/18:1(9Z)): Endoplasmic Reticulum => Mitochondrial Outer Membrane; PA(14:0/20:1(11Z)): Endoplasmic Reticulum => Mitochondrial Outer Membrane; PA(14:0/20:1(13Z)): Endoplasmic Reticulum => Mitochondrial Outer Membrane; PA(14:0/22:1(11Z)): Endoplasmic Reticulum => Mitochondrial Outer Membrane; PA(14:0/22:1(9Z)): Endoplasmic Reticulum => Mitochondrial Outer Membrane; PA(14:1(11Z)/14:1(11Z)): Endoplasmic Reticulum => Mitochondrial Outer Membrane; PA(14:1(11Z)/14:1(9Z)): Endoplasmic Reticulum => Mitochondrial Outer Membrane; PA(14:1(11Z)/15:0): Endoplasmic Reticulum => Mitochondrial Outer Membrane; PA(14:1(11Z)/15:1(11Z)): Endoplasmic Reticulum => Mitochondrial Outer Membrane; PA(14:1(11Z)/15:1(9Z)): Endoplasmic Reticulum => Mitochondrial Outer Membrane; PA(14:1(11Z)/16:0): Endoplasmic Reticulum => Mitochondrial Outer Membrane; PA(14:1(11Z)/16:1(11Z)): Endoplasmic Reticulum => Mitochondrial Outer Membrane; PA(14:1(11Z)/16:1(9Z)): Endoplasmic Reticulum => Mitochondrial Outer Membrane; PA(14:1(11Z)/18:0): Endoplasmic Reticulum => Mitochondrial Outer Membrane; PA(14:1(11Z)/18:1(11Z)): Endoplasmic Reticulum => Mitochondrial Outer Membrane; PA(14:1(11Z)/18:1(9Z)): Endoplasmic Reticulum => Mitochondrial Outer Membrane; PA(14:1(11Z)/20:0): Endoplasmic Reticulum => Mitochondrial Outer Membrane; PA(14:1(11Z)/20:1(11Z)): Endoplasmic Reticulum => Mitochondrial Outer Membrane; PA(14:1(11Z)/20:1(13Z)): Endoplasmic Reticulum => Mitochondrial Outer Membrane; PA(14:1(11Z)/22:0): Endoplasmic Reticulum => Mitochondrial Outer Membrane; PA(14:1(11Z)/22:1(11Z)): Endoplasmic Reticulum => Mitochondrial Outer Membrane; PA(14:1(11Z)/22:1(9Z)): Endoplasmic Reticulum => Mitochondrial Outer Membrane; PA(14:1(9Z)/14:1(11Z)): Endoplasmic Reticulum => Mitochondrial Outer Membrane; PA(14:1(9Z)/14:1(9Z)): Endoplasmic Reticulum => Mitochondrial Outer Membrane; PA(14:1(9Z)/15:0): Endoplasmic Reticulum => Mitochondrial Outer Membrane; PA(14:1(9Z)/15:1(11Z)): Endoplasmic Reticulum => Mitochondrial Outer Membrane; PA(14:1(9Z)/15:1(9Z)): Endoplasmic Reticulum => Mitochondrial Outer Membrane; PA(14:1(9Z)/16:0): Endoplasmic Reticulum => Mitochondrial Outer Membrane; PA(14:1(9Z)/16:1(11Z)): Endoplasmic Reticulum => Mitochondrial Outer Membrane; PA(14:1(9Z)/16:1(9Z)): Endoplasmic Reticulum => Mitochondrial Outer Membrane; PA(14:1(9Z)/18:0): Endoplasmic Reticulum => Mitochondrial Outer Membrane; PA(14:1(9Z)/18:1(11Z)): Endoplasmic Reticulum => Mitochondrial Outer Membrane; PA(14:1(9Z)/18:1(9Z)): Endoplasmic Reticulum => Mitochondrial Outer Membrane; PA(14:1(9Z)/20:0): Endoplasmic Reticulum => Mitochondrial Outer Membrane; PA(14:1(9Z)/20:1(11Z)): Endoplasmic Reticulum => Mitochondrial Outer Membrane; PA(14:1(9Z)/20:1(13Z)): Endoplasmic Reticulum => Mitochondrial Outer Membrane; PA(14:1(9Z)/22:0): Endoplasmic Reticulum => Mitochondrial Outer Membrane; PA(14:1(9Z)/22:1(11Z)): Endoplasmic Reticulum => Mitochondrial Outer Membrane; PA(14:1(9Z)/22:1(9Z)): Endoplasmic Reticulum => Mitochondrial Outer Membrane; PA(15:0/15:0): Endoplasmic Reticulum => Mitochondrial Outer Membrane; PA(15:0/15:1(11Z)): Endoplasmic Reticulum => Mitochondrial Outer Membrane; PA(15:0/15:1(9Z)): Endoplasmic Reticulum => Mitochondrial Outer Membrane; PA(15:0/16:0): Endoplasmic Reticulum => Mitochondrial Outer Membrane; PA(15:0/16:1(11Z)): Endoplasmic Reticulum => Mitochondrial Outer Membrane; PA(15:0/16:1(9Z)): Endoplasmic Reticulum => Mitochondrial Outer Membrane; PA(15:0/18:1(11Z)): Endoplasmic Reticulum => Mitochondrial Outer Membrane; PA(15:0/18:1(9Z)): Endoplasmic Reticulum => Mitochondrial Outer Membrane; PA(15:0/20:1(11Z)): Endoplasmic Reticulum => Mitochondrial Outer Membrane; PA(15:0/20:1(13Z)): Endoplasmic Reticulum => Mitochondrial Outer Membrane; PA(15:1(11Z)/15:1(11Z)): Endoplasmic Reticulum => Mitochondrial Outer Membrane; PA(15:1(11Z)/15:1(9Z)): Endoplasmic Reticulum => Mitochondrial Outer Membrane; PA(15:1(11Z)/16:0): Endoplasmic Reticulum => Mitochondrial Outer Membrane; PA(15:1(11Z)/16:1(11Z)): Endoplasmic Reticulum => Mitochondrial Outer Membrane; PA(15:1(11Z)/16:1(9Z)): Endoplasmic Reticulum => Mitochondrial Outer Membrane; PA(15:1(11Z)/18:0): Endoplasmic Reticulum => Mitochondrial Outer Membrane; PA(15:1(11Z)/18:1(11Z)): Endoplasmic Reticulum => Mitochondrial Outer Membrane; PA(15:1(11Z)/18:1(9Z)): Endoplasmic Reticulum => Mitochondrial Outer Membrane; PA(15:1(11Z)/20:0): Endoplasmic Reticulum => Mitochondrial Outer Membrane; PA(15:1(11Z)/20:1(11Z)): Endoplasmic Reticulum => Mitochondrial Outer Membrane; PA(15:1(11Z)/20:1(13Z)): Endoplasmic Reticulum => Mitochondrial Outer Membrane; PA(15:1(9Z)/15:1(11Z)): Endoplasmic Reticulum => Mitochondrial Outer Membrane; PA(15:1(9Z)/15:1(9Z)): Endoplasmic Reticulum => Mitochondrial Outer Membrane; PA(15:1(9Z)/16:0): Endoplasmic Reticulum => Mitochondrial Outer Membrane; PA(15:1(9Z)/16:1(11Z)): Endoplasmic Reticulum => Mitochondrial Outer Membrane; PA(15:1(9Z)/16:1(9Z)): Endoplasmic Reticulum => Mitochondrial Outer Membrane; PA(15:1(9Z)/18:0): Endoplasmic Reticulum => Mitochondrial Outer Membrane; PA(15:1(9Z)/18:1(11Z)): Endoplasmic Reticulum => Mitochondrial Outer Membrane; PA(15:1(9Z)/18:1(9Z)): Endoplasmic Reticulum => Mitochondrial Outer Membrane; PA(15:1(9Z)/20:0): Endoplasmic Reticulum => Mitochondrial Outer Membrane; PA(15:1(9Z)/20:1(11Z)): Endoplasmic Reticulum => Mitochondrial Outer Membrane; PA(15:1(9Z)/20:1(13Z)): Endoplasmic Reticulum => Mitochondrial Outer Membrane; PA(16:0/16:1(11Z)): Endoplasmic Reticulum => Mitochondrial Outer Membrane; PA(16:0/16:1(9Z)): Endoplasmic Reticulum => Mitochondrial Outer Membrane; PA(16:0/18:0): Endoplasmic Reticulum => Mitochondrial Outer Membrane; PA(16:0/18:1(11Z)): Endoplasmic Reticulum => Mitochondrial Outer Membrane; PA(16:0/18:1(9Z)): Endoplasmic Reticulum => Mitochondrial Outer Membrane; PA(16:0/20:1(11Z)): Endoplasmic Reticulum => Mitochondrial Outer Membrane; PA(16:0/20:1(13Z)): Endoplasmic Reticulum => Mitochondrial Outer Membrane; PA(16:1(11Z)/16:1(11Z)): Endoplasmic Reticulum => Mitochondrial Outer Membrane; PA(16:1(11Z)/16:1(9Z)): Endoplasmic Reticulum => Mitochondrial Outer Membrane; PA(16:1(11Z)/18:0): Endoplasmic Reticulum => Mitochondrial Outer Membrane; PA(16:1(11Z)/18:1(11Z)): Endoplasmic Reticulum => Mitochondrial Outer Membrane; PA(16:1(11Z)/18:1(9Z)): Endoplasmic Reticulum => Mitochondrial Outer Membrane; PA(16:1(11Z)/20:0): Endoplasmic Reticulum => Mitochondrial Outer Membrane; PA(16:1(11Z)/20:1(11Z)): Endoplasmic Reticulum => Mitochondrial Outer Membrane; PA(16:1(11Z)/20:1(13Z)): Endoplasmic Reticulum => Mitochondrial Outer Membrane; PA(16:1(9Z)/16:1(11Z)): Endoplasmic Reticulum => Mitochondrial Outer Membrane; PA(16:1(9Z)/16:1(9Z)): Endoplasmic Reticulum => Mitochondrial Outer Membrane; transporter in Endoplasmic Reticulum Membrane
1,2-Diacyl-sn-glycerol 3-phosphate: Endoplasmic Reticulum => Mitochondrial Outer Membrane
PA(16:0/16:0): Endoplasmic Reticulum Membrane => Mitochondrial Outer Membrane; transporter in Endoplasmic Reticulum Membrane
PA(10:0/10:0): Endoplasmic Reticulum Membrane => Mitochondrial Outer Membrane; transporter in Endoplasmic Reticulum Membrane
PA(10:0/12:0): Endoplasmic Reticulum Membrane => Mitochondrial Outer Membrane; transporter in Endoplasmic Reticulum Membrane
PA(10:0/14:0): Endoplasmic Reticulum Membrane => Mitochondrial Outer Membrane; transporter in Endoplasmic Reticulum Membrane
PA(10:0/14:1(11Z)): Endoplasmic Reticulum Membrane => Mitochondrial Outer Membrane; transporter in Endoplasmic Reticulum Membrane
PA(10:0/14:1(9Z)): Endoplasmic Reticulum Membrane => Mitochondrial Outer Membrane; transporter in Endoplasmic Reticulum Membrane
PA(10:0/15:0): Endoplasmic Reticulum Membrane => Mitochondrial Outer Membrane; transporter in Endoplasmic Reticulum Membrane
PA(10:0/15:1(11Z)): Endoplasmic Reticulum Membrane => Mitochondrial Outer Membrane; transporter in Endoplasmic Reticulum Membrane
PA(10:0/15:1(9Z)): Endoplasmic Reticulum Membrane => Mitochondrial Outer Membrane; transporter in Endoplasmic Reticulum Membrane
PA(10:0/16:0): Endoplasmic Reticulum Membrane => Mitochondrial Outer Membrane; transporter in Endoplasmic Reticulum Membrane
PA(10:0/16:1(11Z)): Endoplasmic Reticulum Membrane => Mitochondrial Outer Membrane; transporter in Endoplasmic Reticulum Membrane
PA(10:0/16:1(9Z)): Endoplasmic Reticulum Membrane => Mitochondrial Outer Membrane; transporter in Endoplasmic Reticulum Membrane
PA(10:0/18:0): Endoplasmic Reticulum Membrane => Mitochondrial Outer Membrane; transporter in Endoplasmic Reticulum Membrane
PA(10:0/18:1(11Z)): Endoplasmic Reticulum Membrane => Mitochondrial Outer Membrane; transporter in Endoplasmic Reticulum Membrane
PA(10:0/18:1(9Z)): Endoplasmic Reticulum Membrane => Mitochondrial Outer Membrane; transporter in Endoplasmic Reticulum Membrane
PA(10:0/20:0): Endoplasmic Reticulum Membrane => Mitochondrial Outer Membrane; transporter in Endoplasmic Reticulum Membrane
PA(10:0/20:1(11Z)): Endoplasmic Reticulum Membrane => Mitochondrial Outer Membrane; transporter in Endoplasmic Reticulum Membrane
PA(10:0/20:1(13Z)): Endoplasmic Reticulum Membrane => Mitochondrial Outer Membrane; transporter in Endoplasmic Reticulum Membrane
PA(10:0/22:0): Endoplasmic Reticulum Membrane => Mitochondrial Outer Membrane; transporter in Endoplasmic Reticulum Membrane
PA(10:0/22:1(11Z)): Endoplasmic Reticulum Membrane => Mitochondrial Outer Membrane; transporter in Endoplasmic Reticulum Membrane
PA(10:0/22:1(9Z)): Endoplasmic Reticulum Membrane => Mitochondrial Outer Membrane; transporter in Endoplasmic Reticulum Membrane
PA(10:0/23:1(11Z)): Endoplasmic Reticulum Membrane => Mitochondrial Outer Membrane; transporter in Endoplasmic Reticulum Membrane
PA(10:0/23:1(9Z)): Endoplasmic Reticulum Membrane => Mitochondrial Outer Membrane; transporter in Endoplasmic Reticulum Membrane
PA(10:0/24:0): Endoplasmic Reticulum Membrane => Mitochondrial Outer Membrane; transporter in Endoplasmic Reticulum Membrane
PA(10:0/24:1(11Z)): Endoplasmic Reticulum Membrane => Mitochondrial Outer Membrane; transporter in Endoplasmic Reticulum Membrane
PA(10:0/24:1(9Z)): Endoplasmic Reticulum Membrane => Mitochondrial Outer Membrane; transporter in Endoplasmic Reticulum Membrane
PA(10:0/25:0): Endoplasmic Reticulum Membrane => Mitochondrial Outer Membrane; transporter in Endoplasmic Reticulum Membrane
PA(10:0/25:1(11Z)): Endoplasmic Reticulum Membrane => Mitochondrial Outer Membrane; transporter in Endoplasmic Reticulum Membrane
PA(10:0/25:1(9Z)): Endoplasmic Reticulum Membrane => Mitochondrial Outer Membrane; transporter in Endoplasmic Reticulum Membrane
PA(10:0/26:0): Endoplasmic Reticulum Membrane => Mitochondrial Outer Membrane; transporter in Endoplasmic Reticulum Membrane
PA(10:0/26:1(11Z)): Endoplasmic Reticulum Membrane => Mitochondrial Outer Membrane; transporter in Endoplasmic Reticulum Membrane
PA(10:0/26:1(9Z)): Endoplasmic Reticulum Membrane => Mitochondrial Outer Membrane; transporter in Endoplasmic Reticulum Membrane
PA(12:0/12:0): Endoplasmic Reticulum Membrane => Mitochondrial Outer Membrane; transporter in Endoplasmic Reticulum Membrane
PA(12:0/14:0): Endoplasmic Reticulum Membrane => Mitochondrial Outer Membrane; transporter in Endoplasmic Reticulum Membrane
PA(12:0/14:1(11Z)): Endoplasmic Reticulum Membrane => Mitochondrial Outer Membrane; transporter in Endoplasmic Reticulum Membrane
PA(12:0/14:1(9Z)): Endoplasmic Reticulum Membrane => Mitochondrial Outer Membrane; transporter in Endoplasmic Reticulum Membrane
PA(12:0/15:0): Endoplasmic Reticulum Membrane => Mitochondrial Outer Membrane; transporter in Endoplasmic Reticulum Membrane
PA(12:0/15:1(11Z)): Endoplasmic Reticulum Membrane => Mitochondrial Outer Membrane; transporter in Endoplasmic Reticulum Membrane
PA(12:0/15:1(9Z)): Endoplasmic Reticulum Membrane => Mitochondrial Outer Membrane; transporter in Endoplasmic Reticulum Membrane
PA(12:0/16:0): Endoplasmic Reticulum Membrane => Mitochondrial Outer Membrane; transporter in Endoplasmic Reticulum Membrane
PA(12:0/16:1(11Z)): Endoplasmic Reticulum Membrane => Mitochondrial Outer Membrane; transporter in Endoplasmic Reticulum Membrane
PA(12:0/16:1(9Z)): Endoplasmic Reticulum Membrane => Mitochondrial Outer Membrane; transporter in Endoplasmic Reticulum Membrane
PA(18:1(9Z)/18:1(9Z)): Endoplasmic Reticulum Membrane => Mitochondrial Outer Membrane; transporter in Endoplasmic Reticulum Membrane
PA(12:0/18:0): Endoplasmic Reticulum Membrane => Mitochondrial Outer Membrane; transporter in Endoplasmic Reticulum Membrane
PA(12:0/18:1(11Z)): Endoplasmic Reticulum Membrane => Mitochondrial Outer Membrane; transporter in Endoplasmic Reticulum Membrane
PA(12:0/18:1(9Z)): Endoplasmic Reticulum Membrane => Mitochondrial Outer Membrane; transporter in Endoplasmic Reticulum Membrane
PA(12:0/20:0): Endoplasmic Reticulum Membrane => Mitochondrial Outer Membrane; transporter in Endoplasmic Reticulum Membrane
PA(12:0/20:1(11Z)): Endoplasmic Reticulum Membrane => Mitochondrial Outer Membrane; transporter in Endoplasmic Reticulum Membrane
PA(12:0/20:1(13Z)): Endoplasmic Reticulum Membrane => Mitochondrial Outer Membrane; transporter in Endoplasmic Reticulum Membrane
PA(12:0/22:0): Endoplasmic Reticulum Membrane => Mitochondrial Outer Membrane; transporter in Endoplasmic Reticulum Membrane
PA(12:0/22:1(11Z)): Endoplasmic Reticulum Membrane => Mitochondrial Outer Membrane; transporter in Endoplasmic Reticulum Membrane
PA(12:0/22:1(9Z)): Endoplasmic Reticulum Membrane => Mitochondrial Outer Membrane; transporter in Endoplasmic Reticulum Membrane
PA(12:0/23:1(11Z)): Endoplasmic Reticulum Membrane => Mitochondrial Outer Membrane; transporter in Endoplasmic Reticulum Membrane
PA(12:0/23:1(9Z)): Endoplasmic Reticulum Membrane => Mitochondrial Outer Membrane; transporter in Endoplasmic Reticulum Membrane
PA(12:0/24:0): Endoplasmic Reticulum Membrane => Mitochondrial Outer Membrane; transporter in Endoplasmic Reticulum Membrane
PA(12:0/24:1(11Z)): Endoplasmic Reticulum Membrane => Mitochondrial Outer Membrane; transporter in Endoplasmic Reticulum Membrane
PA(12:0/24:1(9Z)): Endoplasmic Reticulum Membrane => Mitochondrial Outer Membrane; transporter in Endoplasmic Reticulum Membrane
PA(14:0/14:0): Endoplasmic Reticulum Membrane => Mitochondrial Outer Membrane; transporter in Endoplasmic Reticulum Membrane
PA(14:0/14:1(11Z)): Endoplasmic Reticulum Membrane => Mitochondrial Outer Membrane; transporter in Endoplasmic Reticulum Membrane
PA(14:0/14:1(9Z)): Endoplasmic Reticulum Membrane => Mitochondrial Outer Membrane; transporter in Endoplasmic Reticulum Membrane
PA(14:0/15:0): Endoplasmic Reticulum Membrane => Mitochondrial Outer Membrane; transporter in Endoplasmic Reticulum Membrane
PA(14:0/15:1(11Z)): Endoplasmic Reticulum Membrane => Mitochondrial Outer Membrane; transporter in Endoplasmic Reticulum Membrane
PA(14:0/15:1(9Z)): Endoplasmic Reticulum Membrane => Mitochondrial Outer Membrane; transporter in Endoplasmic Reticulum Membrane
PA(14:0/16:0): Endoplasmic Reticulum Membrane => Mitochondrial Outer Membrane; transporter in Endoplasmic Reticulum Membrane
PA(14:0/16:1(11Z)): Endoplasmic Reticulum Membrane => Mitochondrial Outer Membrane; transporter in Endoplasmic Reticulum Membrane
PA(14:0/16:1(9Z)): Endoplasmic Reticulum Membrane => Mitochondrial Outer Membrane; transporter in Endoplasmic Reticulum Membrane
PA(14:0/18:0): Endoplasmic Reticulum Membrane => Mitochondrial Outer Membrane; transporter in Endoplasmic Reticulum Membrane
PA(14:0/18:1(11Z)): Endoplasmic Reticulum Membrane => Mitochondrial Outer Membrane; transporter in Endoplasmic Reticulum Membrane
PA(14:0/18:1(9Z)): Endoplasmic Reticulum Membrane => Mitochondrial Outer Membrane; transporter in Endoplasmic Reticulum Membrane
PA(14:0/20:0): Endoplasmic Reticulum Membrane => Mitochondrial Outer Membrane; transporter in Endoplasmic Reticulum Membrane
PA(14:0/20:1(11Z)): Endoplasmic Reticulum Membrane => Mitochondrial Outer Membrane; transporter in Endoplasmic Reticulum Membrane
PA(14:0/20:1(13Z)): Endoplasmic Reticulum Membrane => Mitochondrial Outer Membrane; transporter in Endoplasmic Reticulum Membrane
PA(14:0/22:0): Endoplasmic Reticulum Membrane => Mitochondrial Outer Membrane; transporter in Endoplasmic Reticulum Membrane
PA(14:0/22:1(11Z)): Endoplasmic Reticulum Membrane => Mitochondrial Outer Membrane; transporter in Endoplasmic Reticulum Membrane
PA(14:0/22:1(9Z)): Endoplasmic Reticulum Membrane => Mitochondrial Outer Membrane; transporter in Endoplasmic Reticulum Membrane
PA(14:1(11Z)/14:1(11Z)): Endoplasmic Reticulum Membrane => Mitochondrial Outer Membrane; transporter in Endoplasmic Reticulum Membrane
PA(14:1(11Z)/14:1(9Z)): Endoplasmic Reticulum Membrane => Mitochondrial Outer Membrane; transporter in Endoplasmic Reticulum Membrane
PA(14:1(11Z)/15:0): Endoplasmic Reticulum Membrane => Mitochondrial Outer Membrane; transporter in Endoplasmic Reticulum Membrane
PA(14:1(11Z)/15:1(11Z)): Endoplasmic Reticulum Membrane => Mitochondrial Outer Membrane; transporter in Endoplasmic Reticulum Membrane
PA(14:1(11Z)/15:1(9Z)): Endoplasmic Reticulum Membrane => Mitochondrial Outer Membrane; transporter in Endoplasmic Reticulum Membrane
PA(14:1(11Z)/16:0): Endoplasmic Reticulum Membrane => Mitochondrial Outer Membrane; transporter in Endoplasmic Reticulum Membrane
PA(14:1(11Z)/16:1(11Z)): Endoplasmic Reticulum Membrane => Mitochondrial Outer Membrane; transporter in Endoplasmic Reticulum Membrane
PA(14:1(11Z)/16:1(9Z)): Endoplasmic Reticulum Membrane => Mitochondrial Outer Membrane; transporter in Endoplasmic Reticulum Membrane
PA(14:1(11Z)/18:0): Endoplasmic Reticulum Membrane => Mitochondrial Outer Membrane; transporter in Endoplasmic Reticulum Membrane
PA(14:1(11Z)/18:1(11Z)): Endoplasmic Reticulum Membrane => Mitochondrial Outer Membrane; transporter in Endoplasmic Reticulum Membrane
PA(14:1(11Z)/18:1(9Z)): Endoplasmic Reticulum Membrane => Mitochondrial Outer Membrane; transporter in Endoplasmic Reticulum Membrane
PA(14:1(11Z)/20:0): Endoplasmic Reticulum Membrane => Mitochondrial Outer Membrane; transporter in Endoplasmic Reticulum Membrane
PA(14:1(11Z)/20:1(11Z)): Endoplasmic Reticulum Membrane => Mitochondrial Outer Membrane; transporter in Endoplasmic Reticulum Membrane
PA(14:1(11Z)/20:1(13Z)): Endoplasmic Reticulum Membrane => Mitochondrial Outer Membrane; transporter in Endoplasmic Reticulum Membrane
PA(14:1(11Z)/22:0): Endoplasmic Reticulum Membrane => Mitochondrial Outer Membrane; transporter in Endoplasmic Reticulum Membrane
PA(14:1(11Z)/22:1(11Z)): Endoplasmic Reticulum Membrane => Mitochondrial Outer Membrane; transporter in Endoplasmic Reticulum Membrane
PA(14:1(11Z)/22:1(9Z)): Endoplasmic Reticulum Membrane => Mitochondrial Outer Membrane; transporter in Endoplasmic Reticulum Membrane
PA(14:1(9Z)/14:1(11Z)): Endoplasmic Reticulum Membrane => Mitochondrial Outer Membrane; transporter in Endoplasmic Reticulum Membrane
PA(14:1(9Z)/14:1(9Z)): Endoplasmic Reticulum Membrane => Mitochondrial Outer Membrane; transporter in Endoplasmic Reticulum Membrane
PA(14:1(9Z)/15:0): Endoplasmic Reticulum Membrane => Mitochondrial Outer Membrane; transporter in Endoplasmic Reticulum Membrane
PA(14:1(9Z)/15:1(11Z)): Endoplasmic Reticulum Membrane => Mitochondrial Outer Membrane; transporter in Endoplasmic Reticulum Membrane
PA(14:1(9Z)/15:1(9Z)): Endoplasmic Reticulum Membrane => Mitochondrial Outer Membrane; transporter in Endoplasmic Reticulum Membrane
PA(14:1(9Z)/16:0): Endoplasmic Reticulum Membrane => Mitochondrial Outer Membrane; transporter in Endoplasmic Reticulum Membrane
PA(14:1(9Z)/16:1(11Z)): Endoplasmic Reticulum Membrane => Mitochondrial Outer Membrane; transporter in Endoplasmic Reticulum Membrane
PA(14:1(9Z)/16:1(9Z)): Endoplasmic Reticulum Membrane => Mitochondrial Outer Membrane; transporter in Endoplasmic Reticulum Membrane
PA(14:1(9Z)/18:0): Endoplasmic Reticulum Membrane => Mitochondrial Outer Membrane; transporter in Endoplasmic Reticulum Membrane
PA(14:1(9Z)/18:1(11Z)): Endoplasmic Reticulum Membrane => Mitochondrial Outer Membrane; transporter in Endoplasmic Reticulum Membrane
PA(14:1(9Z)/18:1(9Z)): Endoplasmic Reticulum Membrane => Mitochondrial Outer Membrane; transporter in Endoplasmic Reticulum Membrane
PA(14:1(9Z)/20:0): Endoplasmic Reticulum Membrane => Mitochondrial Outer Membrane; transporter in Endoplasmic Reticulum Membrane
PA(14:1(9Z)/20:1(11Z)): Endoplasmic Reticulum Membrane => Mitochondrial Outer Membrane; transporter in Endoplasmic Reticulum Membrane
PA(14:1(9Z)/20:1(13Z)): Endoplasmic Reticulum Membrane => Mitochondrial Outer Membrane; transporter in Endoplasmic Reticulum Membrane
PA(14:1(9Z)/22:0): Endoplasmic Reticulum Membrane => Mitochondrial Outer Membrane; transporter in Endoplasmic Reticulum Membrane
PA(14:1(9Z)/22:1(11Z)): Endoplasmic Reticulum Membrane => Mitochondrial Outer Membrane; transporter in Endoplasmic Reticulum Membrane
PA(14:1(9Z)/22:1(9Z)): Endoplasmic Reticulum Membrane => Mitochondrial Outer Membrane; transporter in Endoplasmic Reticulum Membrane
PA(15:0/15:0): Endoplasmic Reticulum Membrane => Mitochondrial Outer Membrane; transporter in Endoplasmic Reticulum Membrane
PA(15:0/15:1(11Z)): Endoplasmic Reticulum Membrane => Mitochondrial Outer Membrane; transporter in Endoplasmic Reticulum Membrane
PA(15:0/15:1(9Z)): Endoplasmic Reticulum Membrane => Mitochondrial Outer Membrane; transporter in Endoplasmic Reticulum Membrane
PA(15:0/16:0): Endoplasmic Reticulum Membrane => Mitochondrial Outer Membrane; transporter in Endoplasmic Reticulum Membrane
PA(15:0/16:1(11Z)): Endoplasmic Reticulum Membrane => Mitochondrial Outer Membrane; transporter in Endoplasmic Reticulum Membrane
PA(15:0/16:1(9Z)): Endoplasmic Reticulum Membrane => Mitochondrial Outer Membrane; transporter in Endoplasmic Reticulum Membrane
PA(15:0/18:0): Endoplasmic Reticulum Membrane => Mitochondrial Outer Membrane; transporter in Endoplasmic Reticulum Membrane
PA(15:0/18:1(11Z)): Endoplasmic Reticulum Membrane => Mitochondrial Outer Membrane; transporter in Endoplasmic Reticulum Membrane
PA(15:0/18:1(9Z)): Endoplasmic Reticulum Membrane => Mitochondrial Outer Membrane; transporter in Endoplasmic Reticulum Membrane
PA(15:0/20:0): Endoplasmic Reticulum Membrane => Mitochondrial Outer Membrane; transporter in Endoplasmic Reticulum Membrane
PA(15:0/20:1(11Z)): Endoplasmic Reticulum Membrane => Mitochondrial Outer Membrane; transporter in Endoplasmic Reticulum Membrane
PA(15:0/20:1(13Z)): Endoplasmic Reticulum Membrane => Mitochondrial Outer Membrane; transporter in Endoplasmic Reticulum Membrane
PA(15:1(11Z)/15:1(11Z)): Endoplasmic Reticulum Membrane => Mitochondrial Outer Membrane; transporter in Endoplasmic Reticulum Membrane
PA(15:1(11Z)/15:1(9Z)): Endoplasmic Reticulum Membrane => Mitochondrial Outer Membrane; transporter in Endoplasmic Reticulum Membrane
PA(15:1(11Z)/16:0): Endoplasmic Reticulum Membrane => Mitochondrial Outer Membrane; transporter in Endoplasmic Reticulum Membrane
PA(15:1(11Z)/16:1(11Z)): Endoplasmic Reticulum Membrane => Mitochondrial Outer Membrane; transporter in Endoplasmic Reticulum Membrane
PA(15:1(11Z)/16:1(9Z)): Endoplasmic Reticulum Membrane => Mitochondrial Outer Membrane; transporter in Endoplasmic Reticulum Membrane
PA(15:1(11Z)/18:0): Endoplasmic Reticulum Membrane => Mitochondrial Outer Membrane; transporter in Endoplasmic Reticulum Membrane
PA(15:1(11Z)/18:1(11Z)): Endoplasmic Reticulum Membrane => Mitochondrial Outer Membrane; transporter in Endoplasmic Reticulum Membrane
PA(15:1(11Z)/18:1(9Z)): Endoplasmic Reticulum Membrane => Mitochondrial Outer Membrane; transporter in Endoplasmic Reticulum Membrane
PA(15:1(11Z)/20:0): Endoplasmic Reticulum Membrane => Mitochondrial Outer Membrane; transporter in Endoplasmic Reticulum Membrane
PA(15:1(11Z)/20:1(11Z)): Endoplasmic Reticulum Membrane => Mitochondrial Outer Membrane; transporter in Endoplasmic Reticulum Membrane
PA(15:1(11Z)/20:1(13Z)): Endoplasmic Reticulum Membrane => Mitochondrial Outer Membrane; transporter in Endoplasmic Reticulum Membrane
PA(15:1(9Z)/15:1(11Z)): Endoplasmic Reticulum Membrane => Mitochondrial Outer Membrane; transporter in Endoplasmic Reticulum Membrane
PA(15:1(9Z)/15:1(9Z)): Endoplasmic Reticulum Membrane => Mitochondrial Outer Membrane; transporter in Endoplasmic Reticulum Membrane
PA(15:1(9Z)/16:0): Endoplasmic Reticulum Membrane => Mitochondrial Outer Membrane; transporter in Endoplasmic Reticulum Membrane
PA(15:1(9Z)/16:1(11Z)): Endoplasmic Reticulum Membrane => Mitochondrial Outer Membrane; transporter in Endoplasmic Reticulum Membrane
PA(15:1(9Z)/16:1(9Z)): Endoplasmic Reticulum Membrane => Mitochondrial Outer Membrane; transporter in Endoplasmic Reticulum Membrane
PA(15:1(9Z)/18:0): Endoplasmic Reticulum Membrane => Mitochondrial Outer Membrane; transporter in Endoplasmic Reticulum Membrane
PA(15:1(9Z)/18:1(11Z)): Endoplasmic Reticulum Membrane => Mitochondrial Outer Membrane; transporter in Endoplasmic Reticulum Membrane
PA(15:1(9Z)/18:1(9Z)): Endoplasmic Reticulum Membrane => Mitochondrial Outer Membrane; transporter in Endoplasmic Reticulum Membrane
PA(15:1(9Z)/20:0): Endoplasmic Reticulum Membrane => Mitochondrial Outer Membrane; transporter in Endoplasmic Reticulum Membrane
PA(15:1(9Z)/20:1(11Z)): Endoplasmic Reticulum Membrane => Mitochondrial Outer Membrane; transporter in Endoplasmic Reticulum Membrane
PA(15:1(9Z)/20:1(13Z)): Endoplasmic Reticulum Membrane => Mitochondrial Outer Membrane; transporter in Endoplasmic Reticulum Membrane
PA(16:0/16:1(11Z)): Endoplasmic Reticulum Membrane => Mitochondrial Outer Membrane; transporter in Endoplasmic Reticulum Membrane
PA(16:0/16:1(9Z)): Endoplasmic Reticulum Membrane => Mitochondrial Outer Membrane; transporter in Endoplasmic Reticulum Membrane
PA(16:0/18:0): Endoplasmic Reticulum Membrane => Mitochondrial Outer Membrane; transporter in Endoplasmic Reticulum Membrane
PA(16:0/18:1(11Z)): Endoplasmic Reticulum Membrane => Mitochondrial Outer Membrane; transporter in Endoplasmic Reticulum Membrane
PA(16:0/18:1(9Z)): Endoplasmic Reticulum Membrane => Mitochondrial Outer Membrane; transporter in Endoplasmic Reticulum Membrane
PA(16:0/20:0): Endoplasmic Reticulum Membrane => Mitochondrial Outer Membrane; transporter in Endoplasmic Reticulum Membrane
PA(16:0/20:1(11Z)): Endoplasmic Reticulum Membrane => Mitochondrial Outer Membrane; transporter in Endoplasmic Reticulum Membrane
PA(16:0/20:1(13Z)): Endoplasmic Reticulum Membrane => Mitochondrial Outer Membrane; transporter in Endoplasmic Reticulum Membrane
PA(16:1(11Z)/16:1(11Z)): Endoplasmic Reticulum Membrane => Mitochondrial Outer Membrane; transporter in Endoplasmic Reticulum Membrane
PA(16:1(11Z)/16:1(9Z)): Endoplasmic Reticulum Membrane => Mitochondrial Outer Membrane; transporter in Endoplasmic Reticulum Membrane
PA(16:1(11Z)/18:0): Endoplasmic Reticulum Membrane => Mitochondrial Outer Membrane; transporter in Endoplasmic Reticulum Membrane
PA(16:1(11Z)/18:1(11Z)): Endoplasmic Reticulum Membrane => Mitochondrial Outer Membrane; transporter in Endoplasmic Reticulum Membrane
PA(16:1(11Z)/18:1(9Z)): Endoplasmic Reticulum Membrane => Mitochondrial Outer Membrane; transporter in Endoplasmic Reticulum Membrane
PA(16:1(11Z)/20:0): Endoplasmic Reticulum Membrane => Mitochondrial Outer Membrane; transporter in Endoplasmic Reticulum Membrane
PA(16:1(11Z)/20:1(11Z)): Endoplasmic Reticulum Membrane => Mitochondrial Outer Membrane; transporter in Endoplasmic Reticulum Membrane
PA(16:1(11Z)/20:1(13Z)): Endoplasmic Reticulum Membrane => Mitochondrial Outer Membrane; transporter in Endoplasmic Reticulum Membrane
PA(16:1(9Z)/16:1(11Z)): Endoplasmic Reticulum Membrane => Mitochondrial Outer Membrane; transporter in Endoplasmic Reticulum Membrane
PA(16:1(9Z)/16:1(9Z)): Endoplasmic Reticulum Membrane => Mitochondrial Outer Membrane; transporter in Endoplasmic Reticulum Membrane